Histone acetylation, increase leads to Increase, Cell cycle disruption
Key event relationship 1997, AOP-Wiki
Upstream event: Histone acetylation, increase
Downstream event: Increase, Cell cycle disruption

Taxa (evidence): Homo sapiens (high), Mus musculus (high)
Life stages: All life stages (high)
Sex: Unspecific (high)

Part of:
- Histone deacetylase inhibition leading to testicular atrophy (AOP 212)

Description:
Upon histone acetylation increase, cell cycle regulation is disrupted, where acetylation in the promoter region of the coding genes has a close correlation [Gurvich et al., 2004]. Transient histone hyperacetylation was sufficient for the activation of molecules involving cell cycle regulation such as inducing p21 gene expression [Wu et al., 2001]. Histone hyperacetylating agents butyrate and TSA induced mRNA expression of cell cycle regulator gene [Archer et al., 1998]. SAHA induced the accumulation of acetylated histones in the chromatin of the gene regulating cell cycle [Richon et al., 2000].

Biological plausibility:
Histone deacetylase inhibitors induce histone hyperacetylation and the activation of downstream molecules leading to the cell cycle arrest, which suggests the close correlation between histone hyperacetylation and cell cycle arrest [Yuan et al., 2019]. The histone acetylation regulates the gene transcription through the promoter region of the coding gene, which may lead to the overexpression of cell cycle regulators [Richon et al., 2000; Struhl, 1998]. Histone deacetylase inhibition leads to acetylation of histone, inducing the expression of cyclin-dependent kinase inhibitors, followed by a cell-cycle arrest [Li and Seto, 2016].

Empirical evidence:
- MAA induced histone acetylation of H4 in prostate cancer cells including LNCaP, C4-2B, PC-3, and DU-145 parallel with cyclin-dependent kinase inhibitor p21, a cell cycle regulator, mRNA level increase [Parajuli et al., 2014].
- HDIs accumulated acetylation of histones and induced cell cycle regulator p21 protein and mRNA expression [Richon et al., 2000; Wu et al., 2001].

Uncertainties and inconsistencies:
The histone acetylation causes cell cycle disruption in several pathways, in which the specific molecule involvement remains uncertain.

Quantitative understanding:
Histone acetylation occurs in a dose-dependent manner with the treatment of chidamide for 48 hrs [Yuan et al., 2019]. The expression of proteins related to G0/G1 cell cycle arrest, p21, and phosphorylated p53 is increased in a dose-dependent manner [Yuan et al., 2019].

Response-response relationship:
Dose-response of histone acetylation and expression of p21 and phosphorylated p53 showed that treatment with 0.5, 1, or 2 microM of chidamide for 48hrs induced histone acetylation in RPMI8226 myeloma cells, while 2, 4, or 8 microM of chidamide for 48 hrs induced histone acetylation in U266 myeloma cells [Yuan et al., 2019]. Chidamide treatment in 0.5, 1, or 2 microM in RPMI8226 or 2, 4, or 8 microM in U266 induced G0/G1 arrest in the myeloma cells [Yuan et al., 2019]. Dose-response of valproic acid (VPA) showed that 5, 10, and 20 mM of VPA inhibited HDAC6 and HDAC7 activity in 293T cells, and 0.1-2 mM of VPA induced acetylation of lysine in H3 in U937 cells [Gurvich et al., 2004]. The p21 protein level was induced with the treatment of 0.25-2 mM of VPA in U937 cells [Gurvich et al., 2004].

Time scale:
Time course for histone H4 hyperacetylation in response to repeated doses of TSA every 8 hrs showed that histone hyperacetylation was peaked in 12 hrs in an 8-fold increase and showed a 5-fold increase in 24 hrs compared to control [Wu et al., 2001]. TSA (0.3 microM) induced cell cycle regulator p21 mRNA expression in 1 hr after stimulation and the induction is returned to the basal level in 24 hrs [Wu et al., 2001]. Sodium butyrate (5 mM) and repetitive doses of TSA (0.3 microM, every 8 hrs) induced the p21 mRNA level in 24 hrs in HT-29 cells [Wu et al., 2001]. Acetylation of p21 promoter and p21 mRNA induction were correlated in the treatment of valproic acid and analogs [Gurvich et al., 2004]. MAA-induced acetylation increases in histones H3 and H4 was occurred in 4, 8, 12 hrs and returned to basal level in 24 hrs after the treatment in rat testis [Wade et al., 2008].

Taxonomic applicability:
The relationship between increased histone acetylation and cell cycle disruption is likely well conserved between species. The present KER focuses on the pathway of p21, a cell-cycle regulator, leading to apoptosis. The examples are only given for mammals:
- Chidamide induced histone acetylation and cell cycle arrest in RPMI8226 and U266 human myeloma cells (Homo sapiens) [Yuan et al., 2019].
- TSA and sodium butyrate induced cell cycle regulator p21 mRNA expression in HT-29 human colon carcinoma cells (Homo sapiens) [Wu et al., 2001].
- VPA increased acetylation of histone H3 from 3 hrs to 72 hrs after the treatment and increased p21 expression in 24 hrs after the treatment in K562 cells (Homo sapiens) [Gurvich et al., 2004].
- Scriptaid, an HDI, up-regulated p21 mRNA expression in mouse embryonic kidney cells (Mus musculus) [Chen et al., 2011].

References:
Archer, S.Y. et al. (1998), "p21WAF1 is required for butyrate-mediated growth inhibition of human colon cancer cells", Proc Natl Acad Sci USA 95:6791-6796
Chen, S. et al. (2011), "Histone deacetylase (HDAC) activity for embryonic kidney gene expression, growth, and differentiation", J Biol Chem 286:32775-32789
Gurvich, N. et al. (2004), "Histone deacetylase is a target of valproic acid-mediated cellular differentiation", Cancer Res 64:1079-1086
Li, Y. and Seto, E. (2016), "HDACs and HDAC inhibitors in cancer development and therapy", Cold Spring Harb Perspect Med 6:a026831
Parajuli, K.R. et al. (2014), "Methoxyacetic acid suppresses prostate cancer cell growth by inducing growth arrest and apoptosis", Am J Clin Exp Urol 2:300-313
Richon, V.M. et al. (2000), "Histone deacetylase inhibitor selectively induces p21WAF1 expression and gene-associated histone acetylation", Proc Natl Acad Sci 97:10014-10019
Struhl, K. (1998), "Histone acetylation and transcriptional regulatory mechanisms", Gene Dev 12:599-606
Wade, M.G. et al. (2008), "Methoxyacetic acid-induced spermatocyte death is associated with histone hyperacetylation in rats", Biol Reprod 78:822-831
Wu, J.T. et al. (2001), "Transient vs prolonged histone hyperacetylation: effects on colon cancer cell growth, differentiation, and apoptosis", Am J Physiol Gastrointest Liver Physiol 280:G482-G490
Yuan, X. et al. (2019), "Chidamide, a histone deacetylase inhibitor, induces growth arrest and apoptosis in multiple myeloma cells in a caspase-dependent manner", Oncol Let 18:411-419